enabled by ZPR1 Scer
Organism: Saccharomyces cerevisiae S288C
Type: Gene Ontology causal activity model

Activities:
1. translation elongation factor binding, enabled by ZPR1 [direct assay: PMID 9852145]
   input: TEF1 [PMID 9852145]
   part of: 'de novo' protein folding (input TEF1) [PMID 36630955]
2. protein folding chaperone, enabled by ZPR1 [mutant phenotype: PMID 36630955]
   input: TEF1 [PMID 36630955]
   part of: 'de novo' protein folding (input TEF1) [PMID 36630955]

Gene products: TEF1, ZPR1